ORMDL1: pathway-derived functional interactions
Reactome functional interaction network. Organism: Homo sapiens.

- ORMDL1 inhibits (-) [inhibition] SPTLC1, SPTLC2, SPTLC3, SPTSSA, SPTSSB.